Reaction: UDP (MNXM1102130) + alpha,alpha-trehalose 6-phosphate (MNXM448) = alpha-D-glucose 6-phosphate (MNXM1105855) + UDP-D-glucose (MNXM739642)
Not balanced or not checked.
Compounds:
- UDP (MNXM1102130; keggG:G10619)
- alpha,alpha-trehalose 6-phosphate (MNXM448; chebi:58429), C12H21O14P, charge -2, SMILES O=P([O-])([O-])OC[C@H]1O[C@H](O[C@H]2O[C@H](CO)[C@@H](O)[C@H](O)[C@H]2O)[C@H](O)[C@@H](O)[C@@H]1O
- alpha-D-glucose 6-phosphate (MNXM1105855; chebi:58225), C6H11O9P, charge -2, SMILES O=P([O-])([O-])OC[C@H]1O[C@H](O)[C@H](O)[C@@H](O)[C@@H]1O
- UDP-D-glucose (MNXM739642; keggG:G10608)

The same reaction in each source database:
- KEGG: UDP-D-glucose + alpha-D-Glucose 6-phosphate <=> UDP + Trehalose 6-phosphate

Names: alpha,alpha-trehalose-phosphate synthase (UDP-forming)
EC numbers: 2.4.1.15 (alpha,alpha-trehalose-phosphate synthase (UDP-forming))
Source identifiers: KEGG R06226
MetaNetX MNXR152262
